GANAB (glucosidase, alpha; neutral AB)
Signalling relations curated in SPIKE. Organism: Homo sapiens.

Interacts with: ARF6 (Y2H) [PMID 17145710]; TFE3 (Y2H) [PMID 17145710]; ELF3 (Y2H) [PMID 17145710, 17353931]; TIMP2 (Y2H) [PMID 17145710, 17353931]; TRAF6 (Y2H) [PMID 17145710, 17353931]; SGK1 (Y2H) [PMID 17145710, 17353931]; HLA-C (Y2H) [PMID 17145710]; HLA-B (Y2H) [PMID 17145710, 17353931]; PAK2 (Y2H) [PMID 17145710, 17353931]; H2AX (IP) [PMID 20000738]; EIF6 (Y2H) [PMID 17145710, 17353931]; VDAC1 (Y2H) [PMID 17145710]; CCNA1 (Y2H) [PMID 17145710]; KIAA1549L (Y2H) [PMID 14667819]; PRRC2A (IP) [PMID 16713569]; TNFRSF10D (Y2H) [PMID 17145710, 17353931]; MCC (Y2H) [PMID 17145710]